RBFOX1 (RNA binding protein, fox-1 homolog (C. elegans) 1)
Signalling relations curated in SPIKE. Organism: Homo sapiens.

Interacts with: CELF3 (Y2H) [PMID 16713569]; GCA (Y2H) [PMID 16713569]; PCBP4 (Y2H) [PMID 16713569]; NOC2L (Y2H) [PMID 16713569]; TNIP1 (Y2H) [PMID 16713569]; QKI (Y2H) [PMID 16713569]; TSC22D1 (IP) [PMID 17353931]; NUMBL (Y2H) [PMID 16713569]; ATXN1 [PMID 16713569]; KIFAP3 (Y2H) [PMID 16713569]; RHOXF2 (Y2H) [PMID 16713569]; ATXN2 (Y2H) [PMID 16713569]; PLEKHA5 [PMID 16713569]; RBM24 (Y2H) [PMID 16713569]; KIAA1549L (Y2H) [PMID 16713569]; HSFX1 (Y2H) [PMID 16713569]; PRRC2A (Y2H) [PMID 16713569]; PSMF1 (Y2H) [PMID 16713569]; GMCL2 (Y2H) [PMID 16713569]; HNRNPF (Y2H) [PMID 16713569]; RBFOX2 [PMID 16713569]; MAGED1 (Y2H) [PMID 16713569]; LZTS2 (Y2H) [PMID 16713569]; DMRTB1 (Y2H) [PMID 16713569]; DVL2 (Y2H) [PMID 16713569]
Interacts with: ATN1 [PMID 16713569]